A biochemical reaction

Equation:
Acetyl-CoA + L-Glutamate <=> CoA + N-Acetyl-L-glutamate

Compounds:
  CoA (C00010, C21H36N7O16P3S)
  Acetyl-CoA (C00024, C23H38N7O17P3S)
  L-Glutamate (C00025, C5H9NO4)
  N-Acetyl-L-glutamate (C00624, C7H11NO5)

Substrate-product pairs:
  CoA / Acetyl-CoA (RC00004)
  L-Glutamate / N-Acetyl-L-glutamate (RC00064)

Pathways:
  Arginine biosynthesis (map00220)
  Metabolic pathways (map01100)
  Biosynthesis of secondary metabolites (map01110)
  2-Oxocarboxylic acid metabolism (map01210)
  Biosynthesis of amino acids (map01230)

Modules:
  Ornithine biosynthesis, glutamate => ornithine (M00028)
  Arginine biosynthesis, glutamate => acetylcitrulline => arginine (M00845)

The reaction described above: acetyl-CoA:L-glutamate N-acetyltransferase
KEGG reaction R00259

Enzymes:
  amino-acid N-acetyltransferase (EC 2.3.1.1)

Orthologs:
  amino-acid N-acetyltransferase (ARG2, K00618): budding yeast ARG2
  amino-acid N-acetyltransferase (argA, K00619)
  glutamate N-acetyltransferase / amino-acid N-acetyltransferase (argJ, K00620): budding yeast ARG7; Arabidopsis AT2G37500
  N-acetylglutamate synthase (NAGS, K11067): human NAGS
  argininosuccinate lyase / amino-acid N-acetyltransferase (argHA, K14681)
  amino-acid N-acetyltransferase (argAB, K14682): Arabidopsis NAGS1, NAGS2; E. coli argA
  N-acetylglutamate synthase (K22476)
  N-acetylglutamate synthase (argO, K22477)
  bifunctional N-acetylglutamate synthase/kinase (K22478)

Cross-references:
  RHEA: 24295
